# retinoblastoma-like protein 1
KEGG ortholog K04681
Symbol: RBL1

## Pathways
* Cell cycle (map04110)
* Cellular senescence (map04218)
* TGF-beta signaling pathway (map04350)
* Human papillomavirus infection (map05165)
* Viral carcinogenesis (map05203)

## Functional classification
* KEGG Orthology (KO) > Brite Hierarchies > Protein families: genetic information processing > Transcription factors
* Transcription factors > Eukaryotic type > Other transcription factors > Pocket domain Rb

## Genes in model organisms
* Homo sapiens (human): RBL1
* Mus musculus (house mouse): Rbl1
* Drosophila melanogaster (fruit fly): Rbf2, Rbf
* Caenorhabditis elegans (nematode): lin-35
* Arabidopsis thaliana (thale cress): RBR1
* Rattus norvegicus (rat): Rbl1
* Danio rerio (zebrafish): rbl1
* Oryza sativa japonica (Japanese rice): OsRBR1, OsJ_34123

## References
* Zhu L et al. Inhibition of cell proliferation by p107, a relative of the retinoblastoma protein. Genes Dev 7:1111-25 (1993) PMID:8319904
* Hurford RK Jr et al. pRB and p107/p130 are required for the regulated expression of different sets of E2F responsive genes. Genes Dev 11:1447-63 (1997) PMID:9192872
* Claudio PP et al. The retinoblastoma family: twins or distant cousins? Genome Biol 3:reviews3012 (2002) doi:10.1186/gb-2002-3-9-reviews3012
